One subsystem of Pseudomonas aeruginosa PA14 (BioModels MODEL2205090001), a genome-scale metabolic model of Pseudomonas aeruginosa UCBPP-PA14: 2 reactions and 2 genes.
The model assigns no subsystems; reactions are grouped by the KEGG pathway of their KEGG reaction, so a group may be only a fragment of its pathway.

1. rhamnosyltransferase chain B, EC 2.4.1.-
   3-hydroxydecanoyl-3-hydroxydecanoate + H+ + DTDP-4-dehydro-6-deoxy-L-mannose <-> L-rhamnosyl-3-hydroxydecanoyl-3-hydroxydecanoate + DTDP  (cytosol)
   Genes: PA14_19110

2. rhamnosyltransferase 2, EC 2.4.1.-
   H+ + DTDP-4-dehydro-6-deoxy-L-mannose + L-rhamnosyl-3-hydroxydecanoyl-3-hydroxydecanoate <-> L-rhamnosyl-Lrhamnosyl-3-hydroxydecanoyl-3-hydroxydecanoate + DTDP  (cytosol)
   Genes: PA14_49760

Subsystem: Rhamnolipid synthesis